Caption: All AAS are androgens and have direct action through binding to nuclear androgen receptors (AR), as well as estrogen receptor α and β (ERα;ERβ) and progestin receptors (PR) [1.], promoting receptor dimerization, translocation to the nucleus, and regulation of gene expression through interactions with cognate hormone response elements (HRE) [2.]. Some AAS (such as nandrolone decanoate) may also be aromatized to estrogens [3.] providing an alternate pathway for interactions with classical ERα and β. AAS also promote effects in the nervous system through non-genomic mechanisms including putative actions through G protein-coupled metabotropic receptors linked to second messenger signaling pathways [4.]; direct allosteric modulation of gating of GABAA receptors [5.]; direct allosteric inhibition of aromatase by some AAS (such as 17α-methyltestosterone) [6.]: an action that can then indirectly affect classical signaling through ERα and β and regulation of MAPK-dependent phosphorylation of NMDA receptors [7].
Paper: Mad men, women and steroid cocktails: A review of the impact of sex and other factors on anabolic androgenic steroids effects on affective behaviors. Marie M. Onakomaiya, et al. Psychopharmacology (Berl). ;233(4):549-569. PMC4751878, Figure 1
Pathway figure: Mad men, women and steroid cocktails: A review of the impact of sex and other factors on anabolic androgenic steroids effects on affective behaviors
